MNXR121706: steroid 22S-hydroxylase

Reaction: a reduced flavin + 5alpha-campestan-3-one + O2 = an oxidized flavin + (22S,24R)-22-hydroxy-5alpha-ergostan-3-one + H2O
Not balanced or not checked.
Compounds:
- a reduced flavin (MNXM728238; chebi:62787), C12H11N4O2*, charge 0, SMILES [*]N1C2=CC(C)=C(C)C=C2NC2=C1NC(=O)NC2=O
- 5alpha-campestan-3-one (MNXM735167; chebi:18533), C28H48O, charge 0, SMILES CC(C)[C@H](C)CC[C@@H](C)[C@H]1CC[C@H]2[C@@H]3CC[C@H]4CC(=O)CC[C@]4(C)[C@H]3CC[C@]12C
- O2 (MNXM735438; chebi:15379), O2, charge 0, SMILES O=O
- an oxidized flavin (MNXM729100; chebi:60531), C12H8N4O2*, charge -1, SMILES [*]N1C2=CC(C)=C(C)C=C2N=C2C(=O)[N-]C(=O)N=C21
- (22S,24R)-22-hydroxy-5alpha-ergostan-3-one (MNXM730419; chebi:59411), C28H48O2, charge 0, SMILES CC(C)[C@H](C)C[C@H](O)[C@@H](C)[C@H]1CC[C@H]2[C@@H]3CC[C@H]4CC(=O)CC[C@]4(C)[C@H]3CC[C@]12C
- H2O (WATER; mnx:WATER), H2O, charge 0, SMILES [H]O[H]
EC numbers: 1.14.14.178 (steroid 22S-hydroxylase)

The same reaction in each source database:
- MetaCyc RXN-4230: (5alpha)-campestan-3-one + dioxygen + a reduced [NADPH-hemoprotein reductase] => (22S)-22-hydroxy-5alpha-campestan-3-one + H2O + an oxidized [NADPH-hemoprotein reductase]
